Organism: Homo sapiens
Location: Membrane; Multi-pass membrane protein
General function: Involved in transporter activity
Specific function: Sodium/ascorbate cotransporter. Mediates electrogenic uptake of vitamin C, with a stoichiometry of 2 Na(+) for each ascorbate
Domains: Xan_ur_permease (PF00860)

## Associated metabolites
Sodium; Ascorbic acid (PMID 17008880, 17258485, 17541511, 17645691, 17664139)

## Gene Ontology
Component: membrane; cell part
Function: transporter activity
Process: transmembrane transport; transport; establishment of localization

## References
PMID 15489334, PMID 15372022, PMID 9804989, PMID 10556483, PMID 10556521, PMID 10631088, PMID 11584081, PMID 11396616

Protein: Solute carrier family 23 member 1 (gene SLC23A1, UniProt Q9UHI7, HMDBP03123, locus 5q31.2); also called Na(+)/L-ascorbic acid transporter 1, Sodium-dependent vitamin C transporter 1, Yolk sac permease-like molecule 3, hSVCT1